Organism: Mus musculus
Source: CORUM
Cell line: brain
Purification: coimmunoprecipitation
Reference: PMID 9624122

Subunits (3):
- Klc2 (kinesin light chain 2): Kinesin light chain 2
- Kif5a (kinesin family member 5A): Kinesin heavy chain isoform 5A
- Klc1 (kinesin light chain 1): Kinesin light chain 1

Complex: nKHC-KLC1-KLC2 kinesin complex
Immunoprecipitation done from brain lysate with nKHC antibodies brings down both kinesin light chains.
Functions: microtubule-based movement; response to stimulus; microtubule cytoskeleton
